One subsystem of iRM23NL: Genome-scale metabolic model of Rothia mucilaginosa DSM20746 (BioModels MODEL2310240001), a genome-scale metabolic model of Rothia mucilaginosa ATCC 25296: 1 reaction and 1 gene.

- Dihydroxyacetone phosphate <-> Glyceraldehyde 3-phosphate in the cytosol. Triose-phosphate isomerase (EC 5.3.1.1), encoded by ROTMU0001_RS08045.

Subsystem: Inositol phosphate metabolism